Enterobacterial common antigen biosynthesis in Salmonella enteritidis PT4 (strain P125109)

Class: Bacterial outer membrane biogenesis

Member: TDP-N-acetylfucosamine:lipid II N-acetylfucosaminyltransferase, gene wecF (SEN3732), UniProt B5QVI4, EC 2.4.1.325
  beta-D-ManNAcA-(1->4)-alpha-D-GlcNAc-di-trans,octa-cis-undecaprenyl diphosphate + dTDP-4-acetamido-4,6-dideoxy-alpha-D-galactose = alpha-D-FucNAc4-(1->4)-beta-D-ManNAcA-(1->4)-D-GlcNAc-undecaprenyl diphosphate + dTDP + H(+) [RHEA:28759]
  Location: Cell inner membrane; Peripheral membrane protein
  Evidence for the pathway: by sequence model
Member: UDP-N-acetyl-D-mannosaminuronic acid transferase, gene wecG (SEN3734), UniProt B5QVI6, EC 2.4.1.180
  UDP-N-acetyl-alpha-D-mannosaminouronate + N-acetyl-alpha-D-glucosaminyl-di-trans,octa-cis-undecaprenyl diphosphate = beta-D-ManNAcA-(1->4)-alpha-D-GlcNAc-di-trans,octa-cis-undecaprenyl diphosphate + UDP + H(+) [RHEA:28366]
  Evidence for the pathway: by sequence model
Member: Probable ECA polymerase, gene wzyE (SEN3733), UniProt B5QVI5
  Location: Cell inner membrane; Multi-pass membrane protein
  Function: Probably involved in the polymerization of enterobacterial common antigen (ECA) trisaccharide repeat units.
  Evidence for the pathway: by sequence model
